Methylglyoxal degradation in Herminiimonas arsenicoxydans

Class: Secondary metabolite metabolism

Sub-pathway: (R)-lactate from methylglyoxal
Step 2 of 2: Hydroxyacylglutathione hydrolase, gene gloB (HEAR2321), UniProt A4G7G5, EC 3.1.2.6
  an S-(2-hydroxyacyl)glutathione + H2O = a 2-hydroxy carboxylate + glutathione + H(+) [RHEA:21864]
  Cofactors: Zn(2+)
  Function: Thiolesterase that catalyzes the hydrolysis of S-D-lactoyl-glutathione to form glutathione and D-lactic acid.
  Evidence for the pathway: by sequence model
